ModelSEED biochemistry: EC 3.6.3 (part 9 of 11)

925 reactions.

H2O [inside] + ATP [inside] + CAPSULAR-POLYSACCHARIDES [inside] => ADP [inside] + Phosphate [inside] + H+ [inside] + CAPSULAR-POLYSACCHARIDES [outside]
  capsular-polysaccharide-transporting ATPase, rxn18679; EC 3.6.3.38, 7.6.2.n; dG'0 -6.3 +/- 0.1 kcal/mol (eQuilibrator); MetaCyc 3.6.3.38-RXN; also called ATP phosphohydrolase (capsular-polysaccharide-exporting)
H2O [inside] + ATP [inside] + kdo2-lipid a [inside] => ADP [inside] + Phosphate [inside] + H+ [inside] + kdo2-lipid a [outside]
  ATP phosphohydrolase (lipopolysaccharide-exporting), rxn08787; EC 3.6.3.39; dG'0 -6.3 +/- 0.1 kcal/mol (eQuilibrator); MetaCyc 3.6.3.39-RXN; BiGG LIPAabcpp; Rhea 35251, 35252, 35253, 35254; also called lipid A transport via ABC system; lipopolysaccharide-transporting ATPase
H2O [inside] + ATP [inside] + Lipopolysaccharides [inside] => ADP [inside] + Phosphate [inside] + H+ [inside] + Lipopolysaccharides [outside]
  ATP phosphohydrolase (lipopolysaccharide-exporting), rxn18680; EC 3.6.3.39, 7.5.2.f; dG'0 -6.3 +/- 0.1 kcal/mol (eQuilibrator); MetaCyc 3.6.3.39-RXN, TRANS-RXN-237; also called lipopolysaccharide-transporting ATPase
H2O [inside] + ATP [inside] + KDO-lipid A [inside] => ADP [inside] + Phosphate [inside] + H+ [inside] + KDO-lipid A [outside]
  ATP phosphohydrolase (lipopolysaccharide-exporting), rxn18681; EC 3.6.3.39; dG'0 -6.3 +/- 0.1 kcal/mol (eQuilibrator); MetaCyc 3.6.3.39-RXN; also called lipopolysaccharide-transporting ATPase
H2O [inside] + ATP [inside] + Glcp-alpha-octyl [inside] => ADP [inside] + Phosphate [inside] + H+ [inside] + Glcp-alpha-octyl [outside]
  ATP phosphohydrolase (lipopolysaccharide-exporting), rxn18682; EC 3.6.3.39; dG'0 -6.3 +/- 0.1 kcal/mol (eQuilibrator); MetaCyc 3.6.3.39-RXN; also called lipopolysaccharide-transporting ATPase
H2O [inside] + ATP [inside] + Galf-beta-1,6-Glcp-alpha-octyl [inside] => ADP [inside] + Phosphate [inside] + H+ [inside] + Galf-beta-1,6-Glcp-alpha-octyl [outside]
  ATP phosphohydrolase (lipopolysaccharide-exporting), rxn18683; EC 3.6.3.39; dG'0 -6.3 +/- 0.1 kcal/mol (eQuilibrator); MetaCyc 3.6.3.39-RXN; also called lipopolysaccharide-transporting ATPase
H2O [inside] + ATP [inside] + Manp-alpha-octyl [inside] => ADP [inside] + Phosphate [inside] + H+ [inside] + Manp-alpha-octyl [outside]
  ATP phosphohydrolase (lipopolysaccharide-exporting), rxn18684; EC 3.6.3.39; dG'0 -6.3 +/- 0.1 kcal/mol (eQuilibrator); MetaCyc 3.6.3.39-RXN; also called lipopolysaccharide-transporting ATPase
H2O [inside] + ATP [inside] + Galp-alpha-octyl [inside] => ADP [inside] + Phosphate [inside] + H+ [inside] + Galp-alpha-octyl [outside]
  ATP phosphohydrolase (lipopolysaccharide-exporting), rxn18685; EC 3.6.3.39; dG'0 -6.3 +/- 0.1 kcal/mol (eQuilibrator); MetaCyc 3.6.3.39-RXN; also called lipopolysaccharide-transporting ATPase
H2O [inside] + ATP [inside] + GlcNAcp-alpha-octyl [inside] => ADP [inside] + Phosphate [inside] + H+ [inside] + GlcNAcp-alpha-octyl [outside]
  ATP phosphohydrolase (lipopolysaccharide-exporting), rxn18686; EC 3.6.3.39; dG'0 -6.3 +/- 0.1 kcal/mol (eQuilibrator); MetaCyc 3.6.3.39-RXN; also called lipopolysaccharide-transporting ATPase
H2O [inside] + ATP [inside] + Diphosphoryl hexaacyl lipid A [inside] => ADP [inside] + Phosphate [inside] + H+ [inside] + Diphosphoryl hexaacyl lipid A [outside]
  ATP phosphohydrolase (lipopolysaccharide-exporting), rxn18687; EC 3.6.3.39; dG'0 -6.3 +/- 0.1 kcal/mol (eQuilibrator); MetaCyc 3.6.3.39-RXN; also called lipopolysaccharide-transporting ATPase
Prenol-45n teichoic acid + Peptidoglycan polymer (n-1 subunits) <=> H+ + Undecaprenylphosphate + glycerol teichoic acid (n=45), linked, unsubstituted
  Teichoic acid (unsubstituted) export, rxn10194; EC 3.6.3.40
Prenol-45n teichoic acid-glucose substituted + Peptidoglycan polymer (n-1 subunits) <=> H+ + Undecaprenylphosphate + glycerol teichoic acid (n=45), linked, glucose substituted
  Teichoic acid (glucose substituted) export, rxn10195; EC 3.6.3.40
Prenol-45n teichoic acid-alanine substituted + Peptidoglycan polymer (n-1 subunits) <=> H+ + Undecaprenylphosphate + glycerol teichoic acid (n=45), linked, D-ala substituted
  Teichoic acid (D-alanine substituted) export, rxn10196; EC 3.6.3.40
H2O [inside] + ATP [inside] + Teichoic-Acid [inside] => ADP [inside] + Phosphate [inside] + H+ [inside] + Teichoic-Acid [outside]
  teichoic-acid-transporting ATPase, rxn18688; EC 3.6.3.40; dG'0 -6.3 +/- 0.1 kcal/mol (eQuilibrator); MetaCyc 3.6.3.40-RXN; also called ATP phosphohydrolase (teichoic-acid-exporting)
H2O [inside] + ATP [inside] + prenyl-P-P-GlcNAc-ManNAc-P-Gro [inside] => ADP [inside] + Phosphate [inside] + H+ [inside] + prenyl-P-P-GlcNAc-ManNAc-P-Gro [outside]
  teichoic-acid-transporting ATPase, rxn18689; EC 3.6.3.40; dG'0 -6.3 +/- 0.1 kcal/mol (eQuilibrator); MetaCyc 3.6.3.40-RXN; also called ATP phosphohydrolase (teichoic-acid-exporting)
H2O [inside] + ATP [inside] + Heme [inside] => ADP [inside] + Phosphate [inside] + Heme [outside] + H+ [inside]
  heme-transporting ATPase, rxn09115; EC 3.6.3.41; dG'0 -6.3 +/- 0.1 kcal/mol (eQuilibrator); MetaCyc 3.6.3.41-RXN, TRANS-RXN0-162; BiGG PHEMEabcpp; Rhea 19261, 19262, 19263, 19264; also called 3.6.3.41-RXN.ce; ATP phosphohydrolase (heme-exporting); protoheme transport via ABC system
H2O [inside] + ATP [inside] + Heme [inside] => ADP [inside] + Phosphate [inside] + Heme [outside] + H+ [inside]
  3.6.3.41-RXN.ce, rxn27591; EC 3.6.3.41; dG'0 -6.3 +/- 0.1 kcal/mol (eQuilibrator); MetaCyc 3.6.3.41-RXN, TRANS-RXN0-162; BiGG PHEMEabcpp; Rhea 19261, 19262, 19263, 19264; also called ATP phosphohydrolase (heme-exporting); heme-transporting ATPase; protoheme transport via ABC system; obsolete duplicate of rxn09115
H2O [inside] + ATP [inside] + Beta-D-Glucans [inside] => ADP [inside] + Phosphate [inside] + H+ [inside] + Beta-D-Glucans [outside]
  beta-glucan-transporting ATPase, rxn18690; EC 3.6.3.42, 7.5.2.d; dG'0 -6.3 +/- 0.1 kcal/mol (eQuilibrator); MetaCyc 3.6.3.42-RXN; also called ATP phosphohydrolase (beta-glucan-exporting)
H2O [inside] + ATP [inside] + beta-Cellobiose [inside] => ADP [inside] + Phosphate [inside] + H+ [inside] + beta-Cellobiose [outside]
  beta-glucan-transporting ATPase, rxn18691; EC 3.6.3.42; dG'0 -6.3 +/- 0.1 kcal/mol (eQuilibrator); MetaCyc 3.6.3.42-RXN; also called ATP phosphohydrolase (beta-glucan-exporting)
H2O [inside] + ATP [inside] + Cellotriose [inside] => ADP [inside] + Phosphate [inside] + H+ [inside] + Cellotriose [outside]
  beta-glucan-transporting ATPase, rxn18692; EC 3.6.3.42; dG'0 -6.3 +/- 0.1 kcal/mol (eQuilibrator); MetaCyc 3.6.3.42-RXN; also called ATP phosphohydrolase (beta-glucan-exporting)
H2O [inside] + ATP [inside] + Cellotetraose [inside] => ADP [inside] + Phosphate [inside] + H+ [inside] + Cellotetraose [outside]
  beta-glucan-transporting ATPase, rxn18693; EC 3.6.3.42; dG'0 -6.3 +/- 0.1 kcal/mol (eQuilibrator); MetaCyc 3.6.3.42-RXN; also called ATP phosphohydrolase (beta-glucan-exporting)
H2O [inside] + ATP [inside] + Cellopentaose [inside] => ADP [inside] + Phosphate [inside] + H+ [inside] + Cellopentaose [outside]
  beta-glucan-transporting ATPase, rxn18694; EC 3.6.3.42; dG'0 -6.3 +/- 0.1 kcal/mol (eQuilibrator); MetaCyc 3.6.3.42-RXN; also called ATP phosphohydrolase (beta-glucan-exporting)
H2O [inside] + ATP [inside] + Cellohexaose [inside] => ADP [inside] + Phosphate [inside] + H+ [inside] + Cellohexaose [outside]
  beta-glucan-transporting ATPase, rxn18695; EC 3.6.3.42; dG'0 -6.3 +/- 0.1 kcal/mol (eQuilibrator); MetaCyc 3.6.3.42-RXN; also called ATP phosphohydrolase (beta-glucan-exporting)
H2O [inside] + ATP [inside] + Peptides [inside] => ADP [inside] + Phosphate [inside] + H+ [inside] + Peptides [outside]
  ATP phosphohydrolase (peptide-exporting), rxn18696; EC 3.6.3.43; dG'0 -6.3 +/- 0.1 kcal/mol (eQuilibrator); MetaCyc 3.6.3.43-RXN; also called peptide-transporting ATPase
H2O [inside] + ATP [inside] + Puromycin [inside] => ADP [inside] + Phosphate [inside] + H+ [inside] + Puromycin [outside]
  xenobiotic-transporting ATPase, rxn05641; EC 3.6.3.44; dG'0 -6.3 +/- 0.1 kcal/mol (eQuilibrator); MetaCyc 3.6.3.44-RXN; also called ATP phosphohydrolase (steroid-exporting); ATP phosphohydrolase (xenobiotic-exporting); MDR protein; P-glycoprotein
H2O [inside] + ATP [inside] + Xenobiotic [inside] => ADP [inside] + Phosphate [inside] + H+ [inside] + Xenobiotic [outside]
  xenobiotic-transporting ATPase, rxn18697; EC 3.6.3.44; dG'0 -6.3 +/- 0.1 kcal/mol (eQuilibrator); MetaCyc 3.6.3.44-RXN; also called ATP phosphohydrolase (steroid-exporting); ATP phosphohydrolase (xenobiotic-exporting); MDR protein; P-glycoprotein
H2O [inside] + ATP [inside] + 6-Aminopenicillanate [inside] => ADP [inside] + Phosphate [inside] + H+ [inside] + 6-Aminopenicillanate [outside]
  xenobiotic-transporting ATPase, rxn18698; EC 3.6.3.44; dG'0 -6.3 +/- 0.1 kcal/mol (eQuilibrator); MetaCyc 3.6.3.44-RXN; also called ATP phosphohydrolase (steroid-exporting); ATP phosphohydrolase (xenobiotic-exporting); MDR protein; P-glycoprotein
H2O [inside] + ATP [inside] + Cephalosporin C [inside] => ADP [inside] + Phosphate [inside] + H+ [inside] + Cephalosporin C [outside]
  xenobiotic-transporting ATPase, rxn18699; EC 3.6.3.44; dG'0 -6.3 +/- 0.1 kcal/mol (eQuilibrator); MetaCyc 3.6.3.44-RXN; also called ATP phosphohydrolase (steroid-exporting); ATP phosphohydrolase (xenobiotic-exporting); MDR protein; P-glycoprotein
H2O [inside] + ATP [inside] + terpentecin [inside] => ADP [inside] + Phosphate [inside] + H+ [inside] + terpentecin [outside]
  xenobiotic-transporting ATPase, rxn18700; EC 3.6.3.44; dG'0 -6.3 +/- 0.1 kcal/mol (eQuilibrator); MetaCyc 3.6.3.44-RXN; also called ATP phosphohydrolase (steroid-exporting); ATP phosphohydrolase (xenobiotic-exporting); MDR protein; P-glycoprotein
H2O [inside] + ATP [inside] + Rifamycin [inside] => ADP [inside] + Phosphate [inside] + H+ [inside] + Rifamycin [outside]
  xenobiotic-transporting ATPase, rxn18701; EC 3.6.3.44; dG'0 -6.3 +/- 0.1 kcal/mol (eQuilibrator); MetaCyc 3.6.3.44-RXN; also called ATP phosphohydrolase (steroid-exporting); ATP phosphohydrolase (xenobiotic-exporting); MDR protein; P-glycoprotein
H2O [inside] + ATP [inside] + Gramicidin S [inside] => ADP [inside] + Phosphate [inside] + H+ [inside] + Gramicidin S [outside]
  xenobiotic-transporting ATPase, rxn18702; EC 3.6.3.44; dG'0 -6.3 +/- 0.1 kcal/mol (eQuilibrator); MetaCyc 3.6.3.44-RXN; also called ATP phosphohydrolase (steroid-exporting); ATP phosphohydrolase (xenobiotic-exporting); MDR protein; Multidrug-resistance protein
H2O [inside] + ATP [inside] + destruxin B [inside] => ADP [inside] + Phosphate [inside] + H+ [inside] + destruxin B [outside]
  xenobiotic-transporting ATPase, rxn18703; EC 3.6.3.44; dG'0 -6.3 +/- 0.1 kcal/mol (eQuilibrator); MetaCyc 3.6.3.44-RXN; also called ATP phosphohydrolase (steroid-exporting); ATP phosphohydrolase (xenobiotic-exporting); MDR protein; P-glycoprotein
H2O [inside] + ATP [inside] + Concanamycin A [inside] => ADP [inside] + Phosphate [inside] + H+ [inside] + Concanamycin A [outside]
  xenobiotic-transporting ATPase, rxn18704; EC 3.6.3.44; dG'0 -6.3 +/- 0.1 kcal/mol (eQuilibrator); MetaCyc 3.6.3.44-RXN; also called ATP phosphohydrolase (steroid-exporting); ATP phosphohydrolase (xenobiotic-exporting); MDR protein; P-glycoprotein
H2O [inside] + ATP [inside] + bafilomycin A1 [inside] => ADP [inside] + Phosphate [inside] + H+ [inside] + bafilomycin A1 [outside]
  xenobiotic-transporting ATPase, rxn18705; EC 3.6.3.44; dG'0 -6.3 +/- 0.1 kcal/mol (eQuilibrator); MetaCyc 3.6.3.44-RXN; also called ATP phosphohydrolase (steroid-exporting); ATP phosphohydrolase (xenobiotic-exporting); MDR protein; P-glycoprotein
H2O [inside] + ATP [inside] + Vancomycin [inside] => ADP [inside] + Phosphate [inside] + H+ [inside] + Vancomycin [outside]
  xenobiotic-transporting ATPase, rxn18706; EC 3.6.3.44; dG'0 -6.3 +/- 0.1 kcal/mol (eQuilibrator); MetaCyc 3.6.3.44-RXN; also called ATP phosphohydrolase (steroid-exporting); ATP phosphohydrolase (xenobiotic-exporting); MDR protein; P-glycoprotein
H2O [inside] + ATP [inside] + Teicoplanin [inside] => ADP [inside] + Phosphate [inside] + H+ [inside] + Teicoplanin [outside]
  xenobiotic-transporting ATPase, rxn18707; EC 3.6.3.44; dG'0 -6.3 +/- 0.1 kcal/mol (eQuilibrator); MetaCyc 3.6.3.44-RXN; also called ATP phosphohydrolase (steroid-exporting); ATP phosphohydrolase (xenobiotic-exporting); MDR protein; P-glycoprotein
H2O [inside] + ATP [inside] + Ceftriaxone [inside] => ADP [inside] + Phosphate [inside] + H+ [inside] + Ceftriaxone [outside]
  xenobiotic-transporting ATPase, rxn18708; EC 3.6.3.44; dG'0 -6.3 +/- 0.1 kcal/mol (eQuilibrator); MetaCyc 3.6.3.44-RXN; also called ATP phosphohydrolase (steroid-exporting); ATP phosphohydrolase (xenobiotic-exporting); MDR protein; P-glycoprotein
H2O [inside] + ATP [inside] + nisin [inside] => ADP [inside] + Phosphate [inside] + H+ [inside] + nisin [outside]
  xenobiotic-transporting ATPase, rxn18709; EC 3.6.3.44; dG'0 -6.3 +/- 0.1 kcal/mol (eQuilibrator); MetaCyc 3.6.3.44-RXN; also called ATP phosphohydrolase (steroid-exporting); ATP phosphohydrolase (xenobiotic-exporting); MDR protein; P-glycoprotein
H2O [inside] + ATP [inside] + enterocin [inside] => ADP [inside] + Phosphate [inside] + H+ [inside] + enterocin [outside]
  xenobiotic-transporting ATPase, rxn18710; EC 3.6.3.44; dG'0 -6.3 +/- 0.1 kcal/mol (eQuilibrator); MetaCyc 3.6.3.44-RXN; also called ATP phosphohydrolase (steroid-exporting); ATP phosphohydrolase (xenobiotic-exporting); MDR protein; P-glycoprotein
H2O [inside] + ATP [inside] + streptothricin F acid [inside] => ADP [inside] + Phosphate [inside] + H+ [inside] + streptothricin F acid [outside]
  xenobiotic-transporting ATPase, rxn18711; EC 3.6.3.44; dG'0 -6.3 +/- 0.1 kcal/mol (eQuilibrator); MetaCyc 3.6.3.44-RXN; also called ATP phosphohydrolase (steroid-exporting); ATP phosphohydrolase (xenobiotic-exporting); MDR protein; P-glycoprotein
H2O [inside] + ATP [inside] + streptothricin D [inside] => ADP [inside] + Phosphate [inside] + H+ [inside] + streptothricin D [outside]
  xenobiotic-transporting ATPase, rxn18712; EC 3.6.3.44; dG'0 -6.3 +/- 0.1 kcal/mol (eQuilibrator); MetaCyc 3.6.3.44-RXN; also called ATP phosphohydrolase (steroid-exporting); ATP phosphohydrolase (xenobiotic-exporting); MDR protein; P-glycoprotein
H2O [inside] + ATP [inside] + streptothricin D acid [inside] => ADP [inside] + Phosphate [inside] + H+ [inside] + streptothricin D acid [outside]
  xenobiotic-transporting ATPase, rxn18713; EC 3.6.3.44; dG'0 -6.3 +/- 0.1 kcal/mol (eQuilibrator); MetaCyc 3.6.3.44-RXN; also called ATP phosphohydrolase (steroid-exporting); ATP phosphohydrolase (xenobiotic-exporting); MDR protein; P-glycoprotein
H2O [inside] + ATP [inside] + Ciprofloxacin [inside] => ADP [inside] + Phosphate [inside] + H+ [inside] + Ciprofloxacin [outside]
  xenobiotic-transporting ATPase, rxn18714; EC 3.6.3.44; dG'0 -6.3 +/- 0.1 kcal/mol (eQuilibrator); MetaCyc 3.6.3.44-RXN; also called ATP phosphohydrolase (steroid-exporting); ATP phosphohydrolase (xenobiotic-exporting); MDR protein; P-glycoprotein
H2O [inside] + ATP [inside] + Jadomycin B [inside] => ADP [inside] + Phosphate [inside] + H+ [inside] + Jadomycin B [outside]
  xenobiotic-transporting ATPase, rxn18715; EC 3.6.3.44; dG'0 -6.3 +/- 0.1 kcal/mol (eQuilibrator); MetaCyc 3.6.3.44-RXN; also called ATP phosphohydrolase (steroid-exporting); ATP phosphohydrolase (xenobiotic-exporting); MDR protein; P-glycoprotein
H2O [inside] + ATP [inside] + Jadomycin A [inside] => ADP [inside] + Phosphate [inside] + H+ [inside] + Jadomycin A [outside]
  xenobiotic-transporting ATPase, rxn18716; EC 3.6.3.44; dG'0 -6.3 +/- 0.1 kcal/mol (eQuilibrator); MetaCyc 3.6.3.44-RXN; also called ATP phosphohydrolase (steroid-exporting); ATP phosphohydrolase (xenobiotic-exporting); MDR protein; P-glycoprotein
H2O [inside] + ATP [inside] + gaudimycin A [inside] => ADP [inside] + Phosphate [inside] + H+ [inside] + gaudimycin A [outside]
  xenobiotic-transporting ATPase, rxn18717; EC 3.6.3.44; dG'0 -6.3 +/- 0.1 kcal/mol (eQuilibrator); MetaCyc 3.6.3.44-RXN; also called ATP phosphohydrolase (steroid-exporting); ATP phosphohydrolase (xenobiotic-exporting); MDR protein; P-glycoprotein
H2O [inside] + ATP [inside] + gaudimycin B [inside] => ADP [inside] + Phosphate [inside] + H+ [inside] + gaudimycin B [outside]
  xenobiotic-transporting ATPase, rxn18718; EC 3.6.3.44; dG'0 -6.3 +/- 0.1 kcal/mol (eQuilibrator); MetaCyc 3.6.3.44-RXN; also called ATP phosphohydrolase (steroid-exporting); ATP phosphohydrolase (xenobiotic-exporting); MDR protein; P-glycoprotein
H2O [inside] + ATP [inside] + oviedomycin [inside] => ADP [inside] + Phosphate [inside] + H+ [inside] + oviedomycin [outside]
  xenobiotic-transporting ATPase, rxn18719; EC 3.6.3.44; dG'0 -6.3 +/- 0.1 kcal/mol (eQuilibrator); MetaCyc 3.6.3.44-RXN; also called ATP phosphohydrolase (steroid-exporting); ATP phosphohydrolase (xenobiotic-exporting); MDR protein; P-glycoprotein
H2O [inside] + ATP [inside] + Kinamycin D [inside] => ADP [inside] + Phosphate [inside] + H+ [inside] + Kinamycin D [outside]
  xenobiotic-transporting ATPase, rxn18720; EC 3.6.3.44; dG'0 -6.3 +/- 0.1 kcal/mol (eQuilibrator); MetaCyc 3.6.3.44-RXN; also called ATP phosphohydrolase (steroid-exporting); ATP phosphohydrolase (xenobiotic-exporting); MDR protein; P-glycoprotein
H2O [inside] + ATP [inside] + PD116740 [inside] => ADP [inside] + Phosphate [inside] + H+ [inside] + PD116740 [outside]
  xenobiotic-transporting ATPase, rxn18721; EC 3.6.3.44; dG'0 -6.3 +/- 0.1 kcal/mol (eQuilibrator); MetaCyc 3.6.3.44-RXN; also called ATP phosphohydrolase (steroid-exporting); ATP phosphohydrolase (xenobiotic-exporting); MDR protein; P-glycoprotein
H2O [inside] + ATP [inside] + UWM6 [inside] => ADP [inside] + Phosphate [inside] + H+ [inside] + UWM6 [outside]
  xenobiotic-transporting ATPase, rxn18722; EC 3.6.3.44; dG'0 -6.3 +/- 0.1 kcal/mol (eQuilibrator); MetaCyc 3.6.3.44-RXN; also called ATP phosphohydrolase (steroid-exporting); ATP phosphohydrolase (xenobiotic-exporting); MDR protein; P-glycoprotein
H2O [inside] + ATP [inside] + 2,3-Dehydro-UWM6 [inside] => ADP [inside] + Phosphate [inside] + H+ [inside] + 2,3-Dehydro-UWM6 [outside]
  xenobiotic-transporting ATPase, rxn18723; EC 3.6.3.44; dG'0 -6.3 +/- 0.1 kcal/mol (eQuilibrator); MetaCyc 3.6.3.44-RXN; also called ATP phosphohydrolase (steroid-exporting); ATP phosphohydrolase (xenobiotic-exporting); MDR protein; P-glycoprotein
H2O [inside] + ATP [inside] + 8-methyltetraphene-1,5,6,11,12-pentol [inside] => ADP [inside] + Phosphate [inside] + H+ [inside] + 8-methyltetraphene-1,5,6,11,12-pentol [outside]
  xenobiotic-transporting ATPase, rxn18724; EC 3.6.3.44; dG'0 -6.3 +/- 0.1 kcal/mol (eQuilibrator); MetaCyc 3.6.3.44-RXN; also called ATP phosphohydrolase (steroid-exporting); ATP phosphohydrolase (xenobiotic-exporting); MDR protein; P-glycoprotein
H2O [inside] + ATP [inside] + Dehydrorabelomycin [inside] => ADP [inside] + Phosphate [inside] + H+ [inside] + Dehydrorabelomycin [outside]
  xenobiotic-transporting ATPase, rxn18725; EC 3.6.3.44; dG'0 -6.3 +/- 0.1 kcal/mol (eQuilibrator); MetaCyc 3.6.3.44-RXN; also called ATP phosphohydrolase (steroid-exporting); ATP phosphohydrolase (xenobiotic-exporting); MDR protein; P-glycoprotein
H2O [inside] + ATP [inside] + Rabelomycin [inside] => ADP [inside] + Phosphate [inside] + H+ [inside] + Rabelomycin [outside]
  xenobiotic-transporting ATPase, rxn18726; EC 3.6.3.44; dG'0 -6.3 +/- 0.1 kcal/mol (eQuilibrator); MetaCyc 3.6.3.44-RXN; also called ATP phosphohydrolase (steroid-exporting); ATP phosphohydrolase (xenobiotic-exporting); MDR protein; P-glycoprotein
H2O [inside] + ATP [inside] + (3R,12betaS)-3,7,8-trihydroxy-3-methyl-4,12beta-dihydro-2H-tetraphene-1,6-dione [inside] => ADP [inside] + Phosphate [inside] + H+ [inside] + (3R,12betaS)-3,7,8-trihydroxy-3-methyl-4,12beta-dihydro-2H-tetraphene-1,6-dione [outside]
  xenobiotic-transporting ATPase, rxn18727; EC 3.6.3.44; dG'0 -6.3 +/- 0.1 kcal/mol (eQuilibrator); MetaCyc 3.6.3.44-RXN; also called ATP phosphohydrolase (steroid-exporting); ATP phosphohydrolase (xenobiotic-exporting); MDR protein; P-glycoprotein
H2O [inside] + ATP [inside] + 3-(2-formyl-6-hydroxy-4-methylphenyl)-8-hydroxy-1,4-dioxonaphthalene-2-carboxylate [inside] => ADP [inside] + Phosphate [inside] + H+ [inside] + 3-(2-formyl-6-hydroxy-4-methylphenyl)-8-hydroxy-1,4-dioxonaphthalene-2-carboxylate [outside]
  xenobiotic-transporting ATPase, rxn18728; EC 3.6.3.44; dG'0 -6.3 +/- 0.1 kcal/mol (eQuilibrator); MetaCyc 3.6.3.44-RXN; also called ATP phosphohydrolase (steroid-exporting); ATP phosphohydrolase (xenobiotic-exporting); MDR protein; P-glycoprotein
H2O [inside] + ATP [inside] + Aclacinomycin A [inside] => ADP [inside] + Phosphate [inside] + H+ [inside] + Aclacinomycin A [outside]
  xenobiotic-transporting ATPase, rxn18729; EC 3.6.3.44; dG'0 -6.3 +/- 0.1 kcal/mol (eQuilibrator); MetaCyc 3.6.3.44-RXN; also called ATP phosphohydrolase (steroid-exporting); ATP phosphohydrolase (xenobiotic-exporting); MDR protein; P-glycoprotein
H2O [inside] + ATP [inside] + Avermectin B1a [inside] => ADP [inside] + Phosphate [inside] + H+ [inside] + Avermectin B1a [outside]
  xenobiotic-transporting ATPase, rxn18730; EC 3.6.3.44; dG'0 -6.3 +/- 0.1 kcal/mol (eQuilibrator); MetaCyc 3.6.3.44-RXN; also called ATP phosphohydrolase (steroid-exporting); ATP phosphohydrolase (xenobiotic-exporting); MDR protein; P-glycoprotein
H2O [inside] + ATP [inside] + Avermectin B1b [inside] => ADP [inside] + Phosphate [inside] + H+ [inside] + Avermectin B1b [outside]
  xenobiotic-transporting ATPase, rxn18731; EC 3.6.3.44; dG'0 -6.3 +/- 0.1 kcal/mol (eQuilibrator); MetaCyc 3.6.3.44-RXN; also called ATP phosphohydrolase (steroid-exporting); ATP phosphohydrolase (xenobiotic-exporting); MDR protein; P-glycoprotein
H2O [inside] + ATP [inside] + Megalomicin A [inside] => ADP [inside] + Phosphate [inside] + H+ [inside] + Megalomicin A [outside]
  xenobiotic-transporting ATPase, rxn18732; EC 3.6.3.44; dG'0 -6.3 +/- 0.1 kcal/mol (eQuilibrator); MetaCyc 3.6.3.44-RXN; also called ATP phosphohydrolase (steroid-exporting); ATP phosphohydrolase (xenobiotic-exporting); MDR protein; P-glycoprotein
H2O [inside] + ATP [inside] + megalomicin C [inside] => ADP [inside] + Phosphate [inside] + H+ [inside] + megalomicin C [outside]
  xenobiotic-transporting ATPase, rxn18733; EC 3.6.3.44; dG'0 -6.3 +/- 0.1 kcal/mol (eQuilibrator); MetaCyc 3.6.3.44-RXN; also called ATP phosphohydrolase (steroid-exporting); ATP phosphohydrolase (xenobiotic-exporting); MDR protein; P-glycoprotein
H2O [inside] + ATP [inside] + (1R)-1,2,10,10a-tetrahydrophenazine-1-carboxylate [inside] => ADP [inside] + Phosphate [inside] + H+ [inside] + (1R)-1,2,10,10a-tetrahydrophenazine-1-carboxylate [outside]
  xenobiotic-transporting ATPase, rxn18734; EC 3.6.3.44; dG'0 -6.3 +/- 0.1 kcal/mol (eQuilibrator); MetaCyc 3.6.3.44-RXN; also called ATP phosphohydrolase (steroid-exporting); ATP phosphohydrolase (xenobiotic-exporting); MDR protein; P-glycoprotein
H2O [inside] + ATP [inside] + (1R,6R)-1,2,5,5a,6,7-hexahydrophenazine-1,6-dicarboxylate [inside] => ADP [inside] + Phosphate [inside] + H+ [inside] + (1R,6R)-1,2,5,5a,6,7-hexahydrophenazine-1,6-dicarboxylate [outside]
  xenobiotic-transporting ATPase, rxn18735; EC 3.6.3.44; dG'0 -6.3 +/- 0.1 kcal/mol (eQuilibrator); MetaCyc 3.6.3.44-RXN; also called ATP phosphohydrolase (steroid-exporting); ATP phosphohydrolase (xenobiotic-exporting); MDR protein; P-glycoprotein
H2O [inside] + ATP [inside] + 7-deazaadenosine-7-carboxamide [inside] => ADP [inside] + Phosphate [inside] + H+ [inside] + 7-deazaadenosine-7-carboxamide [outside]
  xenobiotic-transporting ATPase, rxn18736; EC 3.6.3.44; dG'0 -6.3 +/- 0.1 kcal/mol (eQuilibrator); MetaCyc 3.6.3.44-RXN; also called ATP phosphohydrolase (steroid-exporting); ATP phosphohydrolase (xenobiotic-exporting); MDR protein; P-glycoprotein
H2O [inside] + ATP [inside] + 7-deazaadenosine [inside] => ADP [inside] + Phosphate [inside] + H+ [inside] + 7-deazaadenosine [outside]
  xenobiotic-transporting ATPase, rxn18737; EC 3.6.3.44; dG'0 -6.3 +/- 0.1 kcal/mol (eQuilibrator); MetaCyc 3.6.3.44-RXN; also called ATP phosphohydrolase (steroid-exporting); ATP phosphohydrolase (xenobiotic-exporting); MDR protein; P-glycoprotein
H2O [inside] + ATP [inside] + cadeguomycin [inside] => ADP [inside] + Phosphate [inside] + H+ [inside] + cadeguomycin [outside]
  xenobiotic-transporting ATPase, rxn18738; EC 3.6.3.44; dG'0 -6.3 +/- 0.1 kcal/mol (eQuilibrator); MetaCyc 3.6.3.44-RXN; also called ATP phosphohydrolase (steroid-exporting); ATP phosphohydrolase (xenobiotic-exporting); MDR protein; P-glycoprotein
H2O [inside] + ATP [inside] + ahygroscopin-B [inside] => ADP [inside] + Phosphate [inside] + H+ [inside] + ahygroscopin-B [outside]
  xenobiotic-transporting ATPase, rxn18739; EC 3.6.3.44; dG'0 -6.3 +/- 0.1 kcal/mol (eQuilibrator); MetaCyc 3.6.3.44-RXN; also called ATP phosphohydrolase (steroid-exporting); ATP phosphohydrolase (xenobiotic-exporting); MDR protein; P-glycoprotein
H2O [inside] + ATP [inside] + FR-008-III [inside] => ADP [inside] + Phosphate [inside] + H+ [inside] + FR-008-III [outside]
  xenobiotic-transporting ATPase, rxn18740; EC 3.6.3.44; dG'0 -6.3 +/- 0.1 kcal/mol (eQuilibrator); MetaCyc 3.6.3.44-RXN; also called ATP phosphohydrolase (steroid-exporting); ATP phosphohydrolase (xenobiotic-exporting); MDR protein; P-glycoprotein
H2O [inside] + ATP [inside] + Bleomycin A2 [inside] => ADP [inside] + Phosphate [inside] + H+ [inside] + Bleomycin A2 [outside]
  xenobiotic-transporting ATPase, rxn18741; EC 3.6.3.44; dG'0 -6.3 +/- 0.1 kcal/mol (eQuilibrator); MetaCyc 3.6.3.44-RXN; also called ATP phosphohydrolase (steroid-exporting); ATP phosphohydrolase (xenobiotic-exporting); MDR protein; P-glycoprotein
H2O [inside] + ATP [inside] + Bleomycin B2 [inside] => ADP [inside] + Phosphate [inside] + H+ [inside] + Bleomycin B2 [outside]
  xenobiotic-transporting ATPase, rxn18742; EC 3.6.3.44; dG'0 -6.3 +/- 0.1 kcal/mol (eQuilibrator); MetaCyc 3.6.3.44-RXN; also called ATP phosphohydrolase (steroid-exporting); ATP phosphohydrolase (xenobiotic-exporting); MDR protein; P-glycoprotein
H2O [inside] + ATP [inside] + Aureothin [inside] => ADP [inside] + Phosphate [inside] + H+ [inside] + Aureothin [outside]
  xenobiotic-transporting ATPase, rxn18743; EC 3.6.3.44; dG'0 -6.3 +/- 0.1 kcal/mol (eQuilibrator); MetaCyc 3.6.3.44-RXN; also called ATP phosphohydrolase (steroid-exporting); ATP phosphohydrolase (xenobiotic-exporting); MDR protein; P-glycoprotein
H2O [inside] + ATP [inside] + avilamycin A [inside] => ADP [inside] + Phosphate [inside] + H+ [inside] + avilamycin A [outside]
  xenobiotic-transporting ATPase, rxn18744; EC 3.6.3.44; dG'0 -6.3 +/- 0.1 kcal/mol (eQuilibrator); MetaCyc 3.6.3.44-RXN; also called ATP phosphohydrolase (steroid-exporting); ATP phosphohydrolase (xenobiotic-exporting); MDR protein; P-glycoprotein
H2O [inside] + ATP [inside] + colistin B [inside] => ADP [inside] + Phosphate [inside] + H+ [inside] + colistin B [outside]
  xenobiotic-transporting ATPase, rxn18745; EC 3.6.3.44; dG'0 -6.3 +/- 0.1 kcal/mol (eQuilibrator); MetaCyc 3.6.3.44-RXN; also called ATP phosphohydrolase (steroid-exporting); ATP phosphohydrolase (xenobiotic-exporting); MDR protein; P-glycoprotein
H2O [inside] + ATP [inside] + Thiostrepton [inside] => ADP [inside] + Phosphate [inside] + H+ [inside] + Thiostrepton [outside]
  xenobiotic-transporting ATPase, rxn18746; EC 3.6.3.44; dG'0 -6.3 +/- 0.1 kcal/mol (eQuilibrator); MetaCyc 3.6.3.44-RXN; also called ATP phosphohydrolase (steroid-exporting); ATP phosphohydrolase (xenobiotic-exporting); MDR protein; P-glycoprotein
H2O [inside] + ATP [inside] + PA 132 [inside] => ADP [inside] + Phosphate [inside] + H+ [inside] + PA 132 [outside]
  xenobiotic-transporting ATPase, rxn18747; EC 3.6.3.44; dG'0 -6.3 +/- 0.1 kcal/mol (eQuilibrator); MetaCyc 3.6.3.44-RXN; also called ATP phosphohydrolase (steroid-exporting); ATP phosphohydrolase (xenobiotic-exporting); MDR protein; P-glycoprotein
H2O [inside] + ATP [inside] + pentalenolactone D [inside] => ADP [inside] + Phosphate [inside] + H+ [inside] + pentalenolactone D [outside]
  xenobiotic-transporting ATPase, rxn18748; EC 3.6.3.44; dG'0 -6.3 +/- 0.1 kcal/mol (eQuilibrator); MetaCyc 3.6.3.44-RXN; also called ATP phosphohydrolase (steroid-exporting); ATP phosphohydrolase (xenobiotic-exporting); MDR protein; P-glycoprotein
H2O [inside] + ATP [inside] + pentalenolactone F [inside] => ADP [inside] + Phosphate [inside] + H+ [inside] + pentalenolactone F [outside]
  xenobiotic-transporting ATPase, rxn18749; EC 3.6.3.44; dG'0 -6.3 +/- 0.1 kcal/mol (eQuilibrator); MetaCyc 3.6.3.44-RXN; also called ATP phosphohydrolase (steroid-exporting); ATP phosphohydrolase (xenobiotic-exporting); MDR protein; P-glycoprotein
H2O [inside] + ATP [inside] + neopentalenolactone D [inside] => ADP [inside] + Phosphate [inside] + H+ [inside] + neopentalenolactone D [outside]
  xenobiotic-transporting ATPase, rxn18750; EC 3.6.3.44; dG'0 -6.3 +/- 0.1 kcal/mol (eQuilibrator); MetaCyc 3.6.3.44-RXN; also called ATP phosphohydrolase (steroid-exporting); ATP phosphohydrolase (xenobiotic-exporting); MDR protein; P-glycoprotein
H2O [inside] + ATP [inside] + neopentalenolactone F [inside] => ADP [inside] + Phosphate [inside] + H+ [inside] + neopentalenolactone F [outside]
  xenobiotic-transporting ATPase, rxn18751; EC 3.6.3.44; dG'0 -6.3 +/- 0.1 kcal/mol (eQuilibrator); MetaCyc 3.6.3.44-RXN; also called ATP phosphohydrolase (steroid-exporting); ATP phosphohydrolase (xenobiotic-exporting); MDR protein; P-glycoprotein
H2O [inside] + ATP [inside] + pentalenolactone E [inside] => ADP [inside] + Phosphate [inside] + H+ [inside] + pentalenolactone E [outside]
  xenobiotic-transporting ATPase, rxn18752; EC 3.6.3.44; dG'0 -6.3 +/- 0.1 kcal/mol (eQuilibrator); MetaCyc 3.6.3.44-RXN; also called ATP phosphohydrolase (steroid-exporting); ATP phosphohydrolase (xenobiotic-exporting); MDR protein; P-glycoprotein
H2O [inside] + ATP [inside] + neopentalenolactone E [inside] => ADP [inside] + Phosphate [inside] + H+ [inside] + neopentalenolactone E [outside]
  xenobiotic-transporting ATPase, rxn18753; EC 3.6.3.44; dG'0 -6.3 +/- 0.1 kcal/mol (eQuilibrator); MetaCyc 3.6.3.44-RXN; also called ATP phosphohydrolase (steroid-exporting); ATP phosphohydrolase (xenobiotic-exporting); MDR protein; P-glycoprotein
H2O [inside] + ATP [inside] + neopentalenolactone [inside] => ADP [inside] + Phosphate [inside] + H+ [inside] + neopentalenolactone [outside]
  xenobiotic-transporting ATPase, rxn18754; EC 3.6.3.44; dG'0 -6.3 +/- 0.1 kcal/mol (eQuilibrator); MetaCyc 3.6.3.44-RXN; also called ATP phosphohydrolase (steroid-exporting); ATP phosphohydrolase (xenobiotic-exporting); MDR protein; P-glycoprotein
H2O [inside] + ATP [inside] + Abomacetin [inside] => ADP [inside] + Phosphate [inside] + H+ [inside] + Abomacetin [outside]
  xenobiotic-transporting ATPase, rxn18755; EC 3.6.3.44; dG'0 -6.3 +/- 0.1 kcal/mol (eQuilibrator); MetaCyc 3.6.3.44-RXN; also called ATP phosphohydrolase (steroid-exporting); ATP phosphohydrolase (xenobiotic-exporting); MDR protein; P-glycoprotein
H2O [inside] + ATP [inside] + Erythromycin B [inside] => ADP [inside] + Phosphate [inside] + H+ [inside] + Erythromycin B [outside]
  xenobiotic-transporting ATPase, rxn18756; EC 3.6.3.44; dG'0 -6.3 +/- 0.1 kcal/mol (eQuilibrator); MetaCyc 3.6.3.44-RXN; also called ATP phosphohydrolase (steroid-exporting); ATP phosphohydrolase (xenobiotic-exporting); MDR protein; P-glycoprotein
H2O [inside] + ATP [inside] + Erythromycin D [inside] => ADP [inside] + Phosphate [inside] + H+ [inside] + Erythromycin D [outside]
  xenobiotic-transporting ATPase, rxn18757; EC 3.6.3.44; dG'0 -6.3 +/- 0.1 kcal/mol (eQuilibrator); MetaCyc 3.6.3.44-RXN; also called ATP phosphohydrolase (steroid-exporting); ATP phosphohydrolase (xenobiotic-exporting); MDR protein; P-glycoprotein
H2O [inside] + ATP [inside] + Erythromycin E [inside] => ADP [inside] + Phosphate [inside] + H+ [inside] + Erythromycin E [outside]
  xenobiotic-transporting ATPase, rxn18758; EC 3.6.3.44; dG'0 -6.3 +/- 0.1 kcal/mol (eQuilibrator); MetaCyc 3.6.3.44-RXN; also called ATP phosphohydrolase (steroid-exporting); ATP phosphohydrolase (xenobiotic-exporting); MDR protein; P-glycoprotein
H2O [inside] + ATP [inside] + Azithromycin [inside] => ADP [inside] + Phosphate [inside] + H+ [inside] + Azithromycin [outside]
  xenobiotic-transporting ATPase, rxn18759; EC 3.6.3.44; dG'0 -6.3 +/- 0.1 kcal/mol (eQuilibrator); MetaCyc 3.6.3.44-RXN; also called ATP phosphohydrolase (steroid-exporting); ATP phosphohydrolase (xenobiotic-exporting); MDR protein; P-glycoprotein